CodY - Bacillales
Bacillales, RegPrecise 3

Biological process: Amino acid metabolism
Effector: Guanosine triphosphate; Branched-chain amino acids
Regulator family: CodY
Regulator type: Transcription factor
Genomes: Bacillus clausii KSM-K16 (12 genes); Oceanobacillus iheyensis HTE831 (50 genes); Bacillus subtilis subsp. subtilis str. 168 (151 genes); Bacillus cereus ATCC 14579 (53 genes); Geobacillus kaustophilus HTA426 (34 genes); Bacillus halodurans C-125 (40 genes); Bacillus licheniformis DSM 13 (98 genes); Bacillus pumilus SAFR-032 (88 genes); Paenibacillus sp. JDR-2 (21 genes); Bacillus amyloliquefaciens FZB42 (146 genes); Anoxybacillus flavithermus WK1 (65 genes)
Most common sites: AATTGTCTAATAATT, TATTATCAGAAAATT, AATTTTCTCACAATT, AATTATCAGATATTT, AATTGTGAGAAAATT, AAATTTAAAAAAATT

Regulated gene orthologs, most conserved first:
- oppF (Oligopeptide transport ATP-binding protein OppF (TC 3.A.1.5.1)): 9 of 11 genomes (ABC3657, OB3070, BSU11470, BC1183, BH0027, BLi01236, BPUM_1074, RBAM_011470, Aflv_2129)
- oppB (Oligopeptide transport system permease protein OppB (TC 3.A.1.5.1)): 8 of 11 genomes (ABC3660, BSU11440, BC1180, BH0348, BLi01233, BPUM_1071, RBAM_011440, Aflv_2132)
- oppC (Oligopeptide transport system permease protein OppC (TC 3.A.1.5.1)): 8 of 11 genomes (ABC3659, BSU11450, BC1181, BH0349, BLi01234, BPUM_1072, RBAM_011450, Aflv_2131)
- oppD (Oligopeptide transport ATP-binding protein OppD (TC 3.A.1.5.1)): 8 of 11 genomes (OB3069, BSU11460, BC1182, BH0028, BLi01235, BPUM_1073, RBAM_011460, Aflv_2130)
- acuA (Acetyltransferase AcuA, acetyl-CoA synthetase inhibitor): 8 of 11 genomes (OB2221, BSU29690, BC4660, GK2807, BLi03120, BPUM_2617, RBAM_026810, Aflv_0461)
- acuB (Component of the acetoin degradation regulation pathway): 8 of 11 genomes (OB2222, BSU29700, BC4661, GK2808, BLi03121, BPUM_2618, RBAM_026820, Aflv_0460)
- acuC (NAD-independent protein deacetylase AcuC): 8 of 11 genomes (OB2223, BSU29710, BC4662, GK2809, BLi03122, BPUM_2619, RBAM_026830, Aflv_0459)
- metI (Cystathionine gamma-synthase (EC 2.5.1.48)): 8 of 11 genomes (BSU11870, BC4253, GK0866, BLi01289, BPUM_1119, Pjdr2_4798, RBAM_011930, Aflv_2067)
- metC (Cystathionine beta-lyase (EC 4.4.1.8)): 8 of 11 genomes (BSU11880, BC4254, GK0867, BLi01290, BPUM_1120, Pjdr2_4797, RBAM_011940, Aflv_2066)
- citZ (Citrate synthase (si) (EC 2.3.3.1)): 7 of 11 genomes (OB2168, BSU29140, GK2736, BLi03062, BPUM_2556, RBAM_026180, Aflv_0504)
- icd (Isocitrate dehydrogenase [NADP] (EC 1.1.1.42)): 7 of 11 genomes (OB2167, BSU29130, GK2735, BLi03061, BPUM_2555, RBAM_026170, Aflv_0505)
- mdh (Malate dehydrogenase (EC 1.1.1.37)): 7 of 11 genomes (OB2166, BSU29120, GK2734, BLi03060, BPUM_2554, RBAM_026160, Aflv_0506)
- acsA (Acetyl-coenzyme A synthetase (EC 6.2.1.1)): 7 of 11 genomes (BSU29680, BC4659, GK2806, BLi03119, BPUM_2616, RBAM_026800, Aflv_0462)
- gltO (Proton/sodium-glutamate symport protein): 6 of 11 genomes (ABC3908, OB0021, BC1389, BH3820, BPUM_0421, Aflv_1459)
- yocS (Sodium-dependent transporter): 6 of 11 genomes (OB0994, BSU19350, BH0858, BLi02258, BPUM_1860, RBAM_019100)
- dppC (Oligopeptide ABC transporter permease): 6 of 11 genomes (OB3067, BSU12940, BH0030, BLi01394, BPUM_1186, RBAM_012790)
- dppB (Dipeptide transport system permease protein DppB (TC 3.A.1.5.2)): 6 of 11 genomes (OB3068, BSU12930, BH0029, BLi01393, BPUM_1185, RBAM_012780)
- serA (D-3-phosphoglycerate dehydrogenase (EC 1.1.1.95)): 6 of 11 genomes (BSU23070, GK2247, BLi02446, BPUM_2039, RBAM_021220, Aflv_1055)
- yuiA (Conserved hypothetical protein): 6 of 11 genomes (BSU32090, GK2951, BH3406, BLi03391, RBAM_029140, Aflv_2401)
- yuiB (Hypothetical membrane protein): 6 of 11 genomes (BSU32080, GK2950, BH3405, BLi03390, RBAM_029130, Aflv_2400)
- yuiC (Cell wall-binding protein): 6 of 11 genomes (BSU32070, GK2949, BH3404, BLi03389, RBAM_029120, Aflv_2399)
- oppA (Oligopeptide ABC transporter, periplasmic oligopeptide-binding protein OppA (TC 3.A.1.5.1)): 5 of 11 genomes (ABC3661, BSU11430, BH0347, RBAM_011430, Aflv_2133)
- ytcI (Acyl-coenzyme A synthetases/AMP-(fatty) acid ligases): 5 of 11 genomes (ABC3255, OB2643, BC4645, BH3201, BPUM_2600)
- glnH (Glutamine ABC transporter, periplasmic glutamine-binding protein (TC 3.A.1.3.2)): 5 of 11 genomes (OB1004, BSU27440, GK3453, RBAM_024540, Aflv_2792)
- glnP (Glutamine transport system permease protein GlnP (TC 3.A.1.3.2)): 5 of 11 genomes (OB1005, BSU27460, GK3454, RBAM_024560, Aflv_2791)
- glnQ (Glutamine transport ATP-binding protein GlnQ (TC 3.A.1.3.2)): 5 of 11 genomes (OB1006, BSU27430, GK3455, RBAM_024530, Aflv_2790)
- comK (Competence transcription factor): 5 of 11 genomes (OB1177, BSU10420, BLi01119, BPUM_0978, RBAM_010600)
- sspO (Small, acid-soluble spore protein O): 5 of 11 genomes (OB0266, BSU17990, BLi02046, BPUM_1698, RBAM_017790)
- dppA (D-aminopeptidase (EC 3.4.11.-)): 5 of 11 genomes (OB2971, BSU12920, BLi01392, BPUM_1184, RBAM_012770)
- dppD (Dipeptide transport ATP-binding protein DppD (TC 3.A.1.5.2)): 5 of 11 genomes (OB2968, BSU12950, BLi01395, BPUM_1187, RBAM_012800)
- dppE (Dipeptide-binding ABC transporter, periplasmic substrate-binding component (TC 3.A.1.5.2)): 5 of 11 genomes (OB2967, BSU12960, BLi01396, BPUM_1188, RBAM_012810)
- yhaA (N-acyl-L-amino acid amidohydrolase (EC 3.5.1.14)): 5 of 11 genomes (OB1157, BSU10070, BLi01088, BPUM_0954, RBAM_010310)
- opuE (Sodium/proline symporter): 5 of 11 genomes (BSU06660, BC3644, BLi00728, BPUM_0643, RBAM_007060)
- yjcG (RNA ligase/cyclic nucleotide phosphodiesterase): 5 of 11 genomes (BSU11850, GK0864, BPUM_1117, RBAM_011910, Aflv_2073)
- yjcF (GNAT family acetyltransferase YjcF): 5 of 11 genomes (BSU11840, GK0863, BPUM_1116, RBAM_011900, Aflv_2074)
- ilvA (Threonine dehydratase biosynthetic (EC 4.3.1.19)): 5 of 11 genomes (BSU21770, BLi02315, BPUM_1911, RBAM_019920, Aflv_1453)
- ilvD (Dihydroxy-acid dehydratase (EC 4.2.1.9)): 5 of 11 genomes (BSU21870, BH3062, BLi02324, BPUM_1922, RBAM_020010)
- putP (Proline/sodium symporter (TC 2.A.21.2.1)): 5 of 11 genomes (BSU03220, BC1231, GK3452, BLi00375, RBAM_003460)
- spo0A (Stage 0 sporulation two-component response regulator (Spo0A)): 5 of 11 genomes (BC4170, GK2387, BH2773, BPUM_2154, Aflv_0953)
- appD (Oligopeptide transport ATP-binding protein OppD (TC 3.A.1.5.1)): 4 of 11 genomes (ABC3658, OB2453, BH0350, Aflv_0356)
- leuA (2-isopropylmalate synthase (EC 2.3.3.13)): 4 of 11 genomes (OB2620, BSU28280, Pjdr2_1026, RBAM_025340)
- lutR (Transcriptional regulator of L-lactate utilization, GntR family): 4 of 11 genomes (OB2606, BH1835, BPUM_3062, Aflv_2010)
- srfAA (Surfactin synthetase subunit 1): 4 of 11 genomes (BSU03480, BLi00401, BPUM_0319, RBAM_003650)
- srfAB (Surfactin synthetase subunit 2): 4 of 11 genomes (BSU03490, BLi00402, BPUM_0320, RBAM_003660)
- spoVS (Stage V sporulation protein required for dehydratation of the spore core and assembly of the coat (SpoVS)): 4 of 11 genomes (BSU16980, BC3776, RBAM_016820, Aflv_1527)
- ackA (Acetate kinase (EC 2.7.2.1)): 4 of 11 genomes (BSU29470, BLi03086, BPUM_2579, RBAM_026400)
- yodF (SSS family solute:sodium (Na+) symporter): 4 of 11 genomes (BSU19580, BLi02278, BPUM_1878, RBAM_019340)
- amhX (Amidohydrolase amhX (EC 3.5.1.-)): 4 of 11 genomes (BSU03010, BC0374, BPUM_0275, RBAM_003250)
- yppF (Hypothetical protein): 4 of 11 genomes (BSU22260, BC1558, RBAM_020410, Aflv_1145)
- kapD (KapD, inhibitor of KinA pathway to sporulation): 4 of 11 genomes (BSU31470, BC4910, BLi03329, RBAM_028570)
- hpr (Transcriptional repressor of sporulation and extracellular protein, MarR family): 4 of 11 genomes (BSU09990, BH1185, BLi01078, Aflv_2290)
- hom (Homoserine dehydrogenase (EC 1.1.1.3)): 4 of 11 genomes (BSU32260, BPUM_2888, RBAM_029370, Aflv_2414)
- thrC (Threonine synthase (EC 4.2.3.1)): 4 of 11 genomes (BSU32250, BPUM_2887, RBAM_029360, Aflv_2413)
- thrB (Homoserine kinase (EC 2.7.1.39)): 4 of 11 genomes (BSU32240, BPUM_2886, RBAM_029350, Aflv_2412)
- gatC (Aspartyl-tRNA(Asn) amidotransferase subunit C (EC 6.3.5.6) @ Glutamyl-tRNA(Gln) amidotransferase subunit C (EC 6.3.5.7)): 4 of 11 genomes (BSU06670, BLi00730, BPUM_0644, RBAM_007070)
- gatA (Aspartyl-tRNA(Asn) amidotransferase subunit A (EC 6.3.5.6) @ Glutamyl-tRNA(Gln) amidotransferase subunit A (EC 6.3.5.7)): 4 of 11 genomes (BSU06680, BLi00731, BPUM_0645, RBAM_007080)
- gatB (Aspartyl-tRNA(Asn) amidotransferase subunit B (EC 6.3.5.6) @ Glutamyl-tRNA(Gln) amidotransferase subunit B (EC 6.3.5.7)): 4 of 11 genomes (BSU06690, BLi00732, BPUM_0646, RBAM_007090)
- sspP (Small, acid-soluble spore protein P): 4 of 11 genomes (BSU17980, BLi02045, BPUM_1697, RBAM_017780)
- yuxK (Possible thiol-disulphide dehydrogenase): 4 of 11 genomes (BSU31500, GK1495, BLi03332, RBAM_028600)
- gabP (Gamma-aminobutyrate (GABA) permease): 4 of 11 genomes (BSU06310, BC3724, BPUM_0543, RBAM_006710)
- ycjH (Putative acetyl esterase YjcH (EC 3.1.1.-)): 4 of 11 genomes (BSU11860, GK0865, BPUM_1118, RBAM_011920)
- spoIIQ (Stage II sporulation protein related to metaloproteases (SpoIIQ)): 4 of 11 genomes (BSU36550, BLi03892, BPUM_3302, RBAM_033730)
- citB (Aconitate hydratase (EC 4.2.1.3) @ 2-methylisocitrate dehydratase (EC 4.2.1.99)): 4 of 11 genomes (BSU18000, BLi02047, BPUM_1699, RBAM_017800)
- hutU (Urocanate hydratase (EC 4.2.1.49)): 4 of 11 genomes (BSU39360, BC3651, GK1367, RBAM_036420)
- hutI (Imidazolonepropionase (EC 3.5.2.7)): 4 of 11 genomes (BSU39370, BC3650, GK1368, RBAM_036430)
- putC (Delta-1-pyrroline-5-carboxylate dehydrogenase (EC 1.5.1.12)): 4 of 11 genomes (BSU03210, BC0344, BLi00374, RBAM_003450)
- fadN (Enoyl-CoA hydratase [isoleucine degradation] (EC 4.2.1.17) / 3-hydroxyacyl-CoA dehydrogenase (EC 1.1.1.35)): 4 of 11 genomes (BC5004, BH3488, BLi03466, RBAM_029920)
- fadA (3-ketoacyl-CoA thiolase (EC 2.3.1.16) @ Acetyl-CoA acetyltransferase (EC 2.3.1.9)): 4 of 11 genomes (BC5003, BH3487, BLi03465, RBAM_029910)
- fadE (Acyl-CoA dehydrogenase (EC 1.3.99.3)): 4 of 11 genomes (BC5002, BH3486, BLi03464, RBAM_029900)
- dat (Branched-chain amino acid aminotransferase (EC 2.6.1.42)): 4 of 11 genomes (BC1396, BLi02962, BPUM_2473, Aflv_0590)
- ilvB (Acetolactate synthase large subunit (EC 2.2.1.6)): 3 of 11 genomes (OB2623, BSU28310, RBAM_025370)
- ilvH (Acetolactate synthase small subunit (EC 2.2.1.6)): 3 of 11 genomes (OB2622, BSU28300, RBAM_025360)
- ilvC (Ketol-acid reductoisomerase (EC 1.1.1.86)): 3 of 11 genomes (OB2621, BSU28290, RBAM_025350)
- leuB (3-isopropylmalate dehydrogenase (EC 1.1.1.85)): 3 of 11 genomes (OB2619, BSU28270, RBAM_025330)
- leuC (3-isopropylmalate dehydratase large subunit (EC 4.2.1.33)): 3 of 11 genomes (OB2618, BSU28260, RBAM_025320)
- leuD (3-isopropylmalate dehydratase small subunit (EC 4.2.1.33)): 3 of 11 genomes (OB2617, BSU28250, RBAM_025310)
- lcfA (Long-chain-fatty-acid--CoA ligase (EC 6.2.1.3)): 3 of 11 genomes (OB2122, BC4526, Aflv_0564)
- ybxG (Amino acid permease): 3 of 11 genomes (BSU02060, BLi00220, RBAM_002460)
- yoyD (Hypothetical protein): 3 of 11 genomes (BSU19579, BLi02277, BPUM_1877)
- citR (Transcriptional regulator of citrate synthase, LysR family): 3 of 11 genomes (BSU09430, BLi01009, RBAM_009690)
- metE2 (Methionine synthase II (cobalamin-independent)): 3 of 11 genomes (BSU38950, BPUM_3562, RBAM_036120)
- braB (Branched-chain amino acid transport system carrier protein): 3 of 11 genomes (BSU29600, BPUM_2605, RBAM_026530)
- ylmA (Putative ABC transporter, ATP-binding protein): 3 of 11 genomes (BSU15340, BLi01752, RBAM_015170)
- rocR (Transcriptional activator of arginine utilization, Fis family): 3 of 11 genomes (BSU40350, BC0473, BLi00421)
- ytkC (Hypothetical membrane protein): 3 of 11 genomes (BSU30640, BLi03206, RBAM_027650)
- ybgE (Branched-chain amino acid aminotransferase (EC 2.6.1.42)): 3 of 11 genomes (BSU02390, BPUM_3500, RBAM_002760)
- nupN (Guanosine ABC transport system, substrate-binding component): 3 of 11 genomes (BSU31540, BPUM_2823, RBAM_028640)
- nupO (Guanosine ABC transport system, ATP-binding protein): 3 of 11 genomes (BSU31550, BPUM_2824, RBAM_028650)
- nupP (Guanosine ABC transport system, permease component Ia (FIG025991) / Unspecified monosaccharide ABC transport system, permease component Ib (FIG143636)): 3 of 11 genomes (BSU31560, BPUM_2825, RBAM_028660)
- nupQ (Guanosine ABC transport system, permease component 2): 3 of 11 genomes (BSU31570, BPUM_2826, RBAM_028670)
- yocR (Putative sodium-dependent transporter): 3 of 11 genomes (BSU19340, BLi02256, RBAM_019090)
- yhdT (Hemolysins and related proteins containing CBS domains): 3 of 11 genomes (BSU09590, BLi01028, BPUM_0906)
- cueR (Transcriptional regulator, MerR family): 3 of 11 genomes (BSU09560, BLi01027, BPUM_0905)
- kinE (Sporulation kinase E): 3 of 11 genomes (BSU13530, RBAM_013310, Aflv_2006)
- opuCA (Osmotically activated L-carnitine/choline ABC transporter, ATP-binding protein OpuCA): 3 of 11 genomes (BSU33830, BPUM_3043, RBAM_031100)
- opuCB (Osmotically activated L-carnitine/choline ABC transporter, permease protein OpuCB): 3 of 11 genomes (BSU33820, BPUM_3042, RBAM_031090)
- opuCC (Osmotically activated L-carnitine/choline ABC transporter, substrate-binding protein OpuCC): 3 of 11 genomes (BSU33810, BPUM_3041, RBAM_031080)
- opuCD (Osmotically activated L-carnitine/choline ABC transporter, permease protein OpuCD): 3 of 11 genomes (BSU33800, BPUM_3040, RBAM_031070)
- citA (Citrate synthase (si) (EC 2.3.3.1)): 3 of 11 genomes (BSU09440, BLi01010, RBAM_009700)
- murQ (N-acetylmuramic acid 6-phosphate etherase (EC 4.2.-.-)): 3 of 11 genomes (BSU01700, BLi00191, BPUM_0158)
- murR (Transcriptional regulator of muropeptide rescue pathway operon, RpiR family): 3 of 11 genomes (BSU01690, BLi00190, BPUM_0157)
- ybbF (PTS system, IIB component (EC 2.7.1.69) / PTS system, IIC component (EC 2.7.1.69)): 3 of 11 genomes (BSU01680, BLi00189, BPUM_0156)
- amiE (Amidase of hydrolyzes the N-acetylmuramyl- L-Ala bond of MurNAc peptides): 3 of 11 genomes (BSU01670, BLi00188, BPUM_0155)
- nagZ (Beta--N-acetylglucosaminidase): 3 of 11 genomes (BSU01660, BLi00187, BPUM_0154)
- ybbC (Hypothetical protein): 3 of 11 genomes (BSU01650, BLi00186, BPUM_0153)
- yuxJ (MFS family major facilitator transporter): 3 of 11 genomes (BSU31480, BLi03330, RBAM_028580)
- pbpD (Multimodular transpeptidase-transglycosylase (EC 2.4.1.129) (EC 3.4.-.-)): 3 of 11 genomes (BSU31490, BLi03331, RBAM_028590)
- spoVG (Stage V sporulation protein G required for spore cortex synthesis): 3 of 11 genomes (BSU00490, BC0053, GK0042)
- bacD (Alanine-anticapsin ligase BacD): 3 of 11 genomes (BSU37710, RBAM_034900, Aflv_0217)
- iscS (Cysteine desulfurase (EC 2.8.1.7)): 3 of 11 genomes (BSU29590, BLi03101, RBAM_026520)
- thiI (Thiamine biosynthesis protein ThiI): 3 of 11 genomes (BSU29580, BLi03100, RBAM_026510)
- hutP (Hut operon positive regulatory protein): 3 of 11 genomes (BSU39340, BC3653, RBAM_036400)
- hutH (Histidine ammonia-lyase (EC 4.3.1.3)): 3 of 11 genomes (BSU39350, BC3652, RBAM_036410)
- putB (Proline dehydrogenase (EC 1.5.99.8) (Proline oxidase)): 3 of 11 genomes (BSU03200, BLi00373, RBAM_003440)
- putR (Transcriptional regulator of proline utilization): 3 of 11 genomes (BSU03230, BLi00376, RBAM_003470)
- suhB (Inositol-1-monophosphatase (EC 3.1.3.25)): 3 of 11 genomes (BC3958, Pjdr2_0817, Aflv_1882)
- yaaC (Conserved hypothetical protein): 3 of 11 genomes (BC0012, BLi00013, BPUM_0503)
- lutA (Predicted L-lactate dehydrogenase, Fe-S oxidoreductase subunit): 3 of 11 genomes (BC1303, BH1832, BPUM_1672)
- lutB (Predicted L-lactate dehydrogenase, Iron-sulfur cluster-binding subunit): 3 of 11 genomes (BC1304, BH1833, BPUM_1673)
- lutC (Predicted L-lactate dehydrogenase, hypothetical protein subunit): 3 of 11 genomes (BC1305, BH1834, BPUM_1674)
- yslB (Predicted hydrocarbon binding protein (V4R domain)): 3 of 11 genomes (BLi02995, BPUM_2504, RBAM_025530)
- sdhC (Succinate dehydrogenase, cytochrome b subunit): 3 of 11 genomes (BLi02994, BPUM_2503, RBAM_025520)
- sdhA (Succinate dehydrogenase flavoprotein subunit (EC 1.3.99.1)): 3 of 11 genomes (BLi02993, BPUM_2502, RBAM_025510)
- sdhB (Succinate dehydrogenase iron-sulfur protein (EC 1.3.99.1)): 3 of 11 genomes (BLi02992, BPUM_2501, RBAM_025500)
- gamR (Predicted transcriptional regulator of glucosamine utilization, GntR family): 2 of 11 genomes (ABC0645, BSU02370)
- chi (Chitinase (EC 3.2.1.14)): 2 of 11 genomes (ABC0646, BH0916)
- glnA2 (Glutamine synthetase type I (EC 6.3.1.2)): 2 of 11 genomes (ABC3940, Aflv_1403)
- argG (Argininosuccinate synthase (EC 6.3.4.5)): 2 of 11 genomes (OB3129, BC4630)
- argH (Argininosuccinate lyase (EC 4.3.2.1)): 2 of 11 genomes (OB3128, BC4629)
- appF (Oligopeptide transport ATP-binding protein (TC 3.A.1.5.1)): 2 of 11 genomes (OB2452, Aflv_0357)
- appA (Oligopeptide-binding ABC transporter, periplasmic substrate-binding component (TC 3.A.1.5.2)): 2 of 11 genomes (OB2451, Aflv_0358)
- glnB (Nitrogen regulatory protein P-II): 2 of 11 genomes (OB1212, BLi01176)
- amt (Ammonium transporter): 2 of 11 genomes (OB1211, BLi01175)
- gldA (Glycerol dehydrogenase (EC 1.1.1.6)): 2 of 11 genomes (OB3328, RBAM_002680)
- ndk (Nucleoside diphosphate kinase (EC 2.7.4.6)): 2 of 11 genomes (OB1787, BLi02408)
- metA (Homoserine O-succinyltransferase (EC 2.3.1.46)): 2 of 11 genomes (OB0438, Aflv_1464)
- glpQ (Glycerophosphoryl diester phosphodiesterase, periplasmic (EC 3.1.4.46)): 2 of 11 genomes (OB2833, BLi04156)
- oppA2 (Oligopeptide ABC transporter, periplasmic oligopeptide-binding protein OppA (TC 3.A.1.5.1)): 2 of 11 genomes (OB0463, BH0031)
- gltA (Glutamate synthase [NADPH] large chain (EC 1.4.1.13)): 2 of 11 genomes (OB3099, BH1728)
- gltB (Glutamate synthase [NADPH] small chain (EC 1.4.1.13)): 2 of 11 genomes (OB3098, BH1729)
- gltZ (Proton/glutamate symport protein @ Sodium/glutamate symport protein): 2 of 11 genomes (OB2303, BLi03198)
- comS (Regulator of genetic competence): 2 of 11 genomes (BSU03500, RBAM_003670)
- frlB (Fructoselysine 6-phosphate deglycase (EC 3.5.-.-)): 2 of 11 genomes (BSU32610, RBAM_029670)
- frlO (Putative fructoselysine ABC transporter, periplasmic ligand binding protein): 2 of 11 genomes (BSU32600, RBAM_029660)
- yurN (Putative fructoselysine ABC transporter, permease): 2 of 11 genomes (BSU32590, RBAM_029650)
- yurM (Putative fructoselysine ABC transporter, permease): 2 of 11 genomes (BSU32580, RBAM_029640)
- frlD (Fructoselysine kinase): 2 of 11 genomes (BSU32570, RBAM_029630)
- nasD (Nitrite reductase [NAD(P)H] large subunit (EC 1.7.1.4)): 2 of 11 genomes (BSU03300, RBAM_003510)
- nasE (Nitrite reductase [NAD(P)H] small subunit (EC 1.7.1.4)): 2 of 11 genomes (BSU03290, RBAM_003500)
- nasF (Uroporphyrinogen-III methyltransferase (EC 2.1.1.107) / Uroporphyrinogen-III synthase (EC 4.2.1.75)): 2 of 11 genomes (BSU03280, RBAM_003490)
- yjnA (Putative integral membrane protein): 2 of 11 genomes (BSU12400, RBAM_012430)
- yjcL (Putative integral membrane protein): 2 of 11 genomes (BSU11900, BLi01291)
- ispA (S8 family serine protease precursor (EC 3.4.21.-)): 2 of 11 genomes (BSU13190, BLi01423)
- cotR (Putative sporulation hydrolase (EC=3.1.1.-)): 2 of 11 genomes (BSU34530, RBAM_005540)
- yhdG (Amino acid permease): 2 of 11 genomes (BSU09460, RBAM_009720)
- yhdH (Putative sodium-dependent transporter): 2 of 11 genomes (BSU09470, RBAM_009730)
- glnM (Glutamine transport system permease protein GlnM (TC 3.A.1.3.2)): 2 of 11 genomes (BSU27450, RBAM_024550)
- ureA (Urease gamma subunit (EC 3.5.1.5)): 2 of 11 genomes (BSU36660, RBAM_033830)
- ureB (Urease beta subunit (EC 3.5.1.5)): 2 of 11 genomes (BSU36650, RBAM_033820)
- ureC (Urease alpha subunit (EC 3.5.1.5)): 2 of 11 genomes (BSU36640, RBAM_033810)
- ogt (Methylated-DNA--protein-cysteine methyltransferase (EC 2.1.1.63)): 2 of 11 genomes (BSU13540, RBAM_013320)
- opuBA (Choline ABC transport system, ATP-binding protein OpuBA): 2 of 11 genomes (BSU33730, RBAM_031050)
- opuBB (Choline ABC transport system, permease protein OpuBB): 2 of 11 genomes (BSU33720, RBAM_031040)
- opuBC (Choline ABC transport system, choline-binding protein OpuBC): 2 of 11 genomes (BSU33710, RBAM_031030)
- opuBD (Choline ABC transport system, permease protein OpuBD): 2 of 11 genomes (BSU33700, RBAM_031020)
- mcpC (Methyl-accepting chemotaxis protein McpC): 2 of 11 genomes (BSU13950, BH1827)
- phoB (Alkaline phosphatase (EC 3.1.3.1)): 2 of 11 genomes (BSU09410, BC4343)
- bacA (Prephenate dehydratase (EC 4.2.1.51)): 2 of 11 genomes (BSU37740, RBAM_034930)
- bacB (Bacilysin biosynthesis protein BacB): 2 of 11 genomes (BSU37730, RBAM_034920)
- bacC (Bacilysin biosynthesis oxidoreductase BacC): 2 of 11 genomes (BSU37720, RBAM_034910)
- bacE (Bacilysin exporter protein BacE): 2 of 11 genomes (BSU37700, RBAM_034890)
- mtnE (Aspartate aminotransferase (EC 2.6.1.1)): 2 of 11 genomes (BSU37690, RBAM_034880)
- yuaF (Hypothetical membrane protein): 2 of 11 genomes (BSU31020, RBAM_028120)
- yuaG (Uncharacterized protein YuaG): 2 of 11 genomes (BSU31010, RBAM_028110)
- yuaE (Hypothetical protein): 2 of 11 genomes (BSU31030, RBAM_028130)
- yusZ (Oxidoreductase, short-chain dehydrogenase/reductase (EC 1.1.1.-)): 2 of 11 genomes (BSU32980, BLi03479)
- yhjC (Hypothetical protein): 2 of 11 genomes (BSU10460, RBAM_010680)
- yhjB (Na+/solute symporter): 2 of 11 genomes (BSU10450, RBAM_010670)
- rok (ComK repressor): 2 of 11 genomes (BSU14240, RBAM_014000)
- adeC (Adenine deaminase (EC 3.5.4.2)): 2 of 11 genomes (BSU14520, Aflv_0257)
- slp (Peptidoglycan-associated protein): 2 of 11 genomes (BSU14620, RBAM_014460)
- hutG (Formiminoglutamase (EC 3.5.3.8)): 2 of 11 genomes (BSU39380, RBAM_036440)
- hutM (Histidine permease): 2 of 11 genomes (BSU39390, RBAM_036450)
- rocD (Ornithine aminotransferase (EC 2.6.1.13)): 2 of 11 genomes (BSU40340, BLi00422)
- rocE (Arginine permease RocE): 2 of 11 genomes (BSU40330, BLi00423)
- rocF (Arginase (EC 3.5.3.1)): 2 of 11 genomes (BSU40320, BLi00424)
- pta (Phosphate acetyltransferase (EC 2.3.1.8)): 2 of 11 genomes (BC5387, BH3823)
- amyS (Cytoplasmic alpha-amylase (EC 3.2.1.1)): 2 of 11 genomes (BC3482, BLi00656)
- ykzI (Hypothetical protein): 2 of 11 genomes (BC3959, Aflv_1883)
- ywcB (Hypothetical Membrane Spanning Protein): 2 of 11 genomes (BC1608, GK0929)
- ywcA (SSS family solute:sodium (Na+) symporter): 2 of 11 genomes (BC1609, GK0928)
- yqjP (Zinc metallohydrolase, metallo-beta-lactamase family (EC 3.5.2.6)): 2 of 11 genomes (BC4133, Aflv_0983)
- odhA (2-oxoglutarate dehydrogenase E1 component (EC 1.2.4.2)): 2 of 11 genomes (BC1252, BH2206)
- odhB (2-oxoglutarate dehydrogenase E2 component): 2 of 11 genomes (BC1251, BH2205)
- azlC (Branched-chain amino acid permease (azaleucine resistance)): 2 of 11 genomes (GK0673, Aflv_2051)
- azlD (Branched-chain amino acid transport protein): 2 of 11 genomes (GK0674, Aflv_2052)
- liuR (Predicted transcriptional regulator LiuR of leucine degradation pathway, MerR family): 2 of 11 genomes (GK1490, Aflv_1279)
- yclF (POT family proton (H+)-dependent oligopeptide transporter): 2 of 11 genomes (GK2020, BPUM_0343)
- lutP (L-lactate permease): 2 of 11 genomes (BH1831, Aflv_2011)
- pelB (Pectate lyase precursor (EC 4.2.2.2)): 2 of 11 genomes (BH3819, BLi04129)
- glyP (Sodium/glycine symporter GlyP): 2 of 11 genomes (BH4033, BLi00817)
- srfAC (Bacitracin synthetase 3 (BA3)( EC:5.1.1.11,EC:5.1.1.13 )): 2 of 11 genomes (BLi00403, BPUM_0321)
- srfAD (Surfactin synthetase thioesterase subunit (EC 3.1.2.-)): 2 of 11 genomes (BLi00404, BPUM_0324)
- yfmB (Hypothetical protein): 2 of 11 genomes (BLi00778, BPUM_0697)
- alaR (Transcriptional regulator of alanine metabolism, Lrp/AsnC family): 2 of 11 genomes (BLi03321, Aflv_2391)
- alaT (Aspartate aminotransferase (EC 2.6.1.1)): 2 of 11 genomes (BLi03320, Aflv_2390)
- pdaB (Probable polysaccharide deacetylase): 2 of 11 genomes (BLi00175, Aflv_0145)
- gltT (Proton/sodium-glutamate symport protein): 2 of 11 genomes (BLi01100, BPUM_0965)
- tdh (L-threonine 3-dehydrogenase (EC 1.1.1.103)): 2 of 11 genomes (BPUM_1603, RBAM_016830)
- kbl (2-amino-3-ketobutyrate coenzyme A ligase (EC 2.3.1.29)): 2 of 11 genomes (BPUM_1604, RBAM_016840)
- ycgA (Putative integral inner membrane protein): 2 of 11 genomes (BPUM_0276, RBAM_003260)
- gltP (Proton/glutamate symport protein @ Proton/aspartate symport protein): 2 of 11 genomes (BPUM_0501, RBAM_002750)
- ushA (5'-nucleotidase (EC 3.1.3.5)): 2 of 11 genomes (Pjdr2_0438, Aflv_2607)
- glnR (Transcriptional regulator of nitrogen excess response, MerR family): 2 of 11 genomes (RBAM_017250, Aflv_1508)
- glnA (Glutamine synthetase type I (EC 6.3.1.2)): 2 of 11 genomes (RBAM_017260, Aflv_1507)
- serC (Phosphoserine aminotransferase (EC 2.6.1.52)): 2 of 11 genomes (RBAM_010260, Aflv_2293)
- tdcB (Threonine dehydratase (EC 4.3.1.19)): 1 of 11 genomes (OB2616)
- GK1492 (Acyl-CoA dehydrogenase (EC 1.3.99.3)): 1 of 11 genomes (GK1492)
- BH2374 (2-oxoglutarate oxidoreductase, alpha subunit (EC 1.2.7.3)): 1 of 11 genomes (BH2374)
- BH2373 (2-oxoglutarate oxidoreductase, beta subunit (EC 1.2.7.3)): 1 of 11 genomes (BH2373)
- BH3439 (Sodium/proline symporter): 1 of 11 genomes (BH3439)
- BH0352 (Carboxypeptidase G2): 1 of 11 genomes (BH0352)
- Pjdr2_1025 (Hypothetical protein): 1 of 11 genomes (Pjdr2_1025)
- Pjdr2_3723 (Oligopeptide/dipeptide ABC transporter, periplasmic component): 1 of 11 genomes (Pjdr2_3723)
- Pjdr2_3722 (Oligopeptide/dipeptide ABC transporter, permease components): 1 of 11 genomes (Pjdr2_3722)
- Pjdr2_3721 (Oligopeptide/dipeptide ABC transporter, permease components): 1 of 11 genomes (Pjdr2_3721)
- Pjdr2_3719 (Oligopeptide/dipeptide ABC transporter, ATPase subunit): 1 of 11 genomes (Pjdr2_3719)
- Pjdr2_3718 (Hydrolase (HAD superfamily)-like protein): 1 of 11 genomes (Pjdr2_3718)
- Pjdr2_3717 (Transcriptional regulator, LacI family): 1 of 11 genomes (Pjdr2_3717)
- crnA (Creatininase (EC 3.5.2.10)): 1 of 11 genomes (Pjdr2_6138)
- wrbA (Flavoprotein WrbA): 1 of 11 genomes (Pjdr2_6132)
- codA (Cytosine deaminase (EC 3.5.4.1)): 1 of 11 genomes (Pjdr2_6131)
- appB (Oligopeptide transport system permease protein (TC 3.A.1.5.2)): 1 of 11 genomes (Aflv_0359)
- appC (Oligopeptide transport system permease protein (TC 3.A.1.5.2)): 1 of 11 genomes (Aflv_0360)
- Aflv_1281 (Acyl-CoA dehydrogenase (EC 1.3.99.3)): 1 of 11 genomes (Aflv_1281)
